MNXR160632: reaction in the MetaNetX namespace

Reaction: P-hydroxybenzoic acid derivative I (MNXM1093962) + dTDP-beta-L-rhamnose (MNXM1106112) + GDP-L-fucose (MNXM1364175) = Glycosylated p-HBAD I (MNXM1093963) + GDP (MNXM1103285) + dTDP (MNXM152)
Not balanced or not checked.

The same reaction in each source database:
- BiGG PHBADC: DTDP C10H13N2O11P2 + GDP C10H12N5O11P2 + Glycosylated p-HBAD I = DTDP-L-rhamnose + GDP-L-fucose + H+ + P-hydroxybenzoic acid derivative I
